NDP-26-dideoxy-L-erythro-4-hexulose (cpd27648) in ModelSEED biochemistry

formula C11H16O12P2R2, charge -2; SMILES *[C@@H]1[C@H](O)[C@@H](COP(=O)([O-])OP(=O)([O-])O[C@@H]2CC(=O)C(O)[C@H](C)O2)O[C@H]1*

Synonyms: an NDP-2,6-dideoxy-L-erythro-4-hexulose

MetaCyc NDP-26-dideoxy-L-erythro-4-hexulose

Formed in:
- NDP-26-dideoxy-D-threo-4-hexulose <=> NDP-26-dideoxy-L-erythro-4-hexulose (rxn22298, EC 5.3.1.-)
- NADP + NDP-L-digitoxose <=> NADPH + H+ + NDP-26-dideoxy-L-erythro-4-hexulose (rxn22299, EC 1.1.1.-)